ERAS: innate immunity interactions
Curated in InnateDB. Organism: Homo sapiens.

- ERAS interacts with CREB1 (physical association; ERAS dna). chromatin immunoprecipitation array, lymphocyte, chronic myeloid leukemia cell line, PMID 18160048
- LYL1 interacts with ERAS (physical association; ERAS dna). chromatin immunoprecipitation array, lymphocyte, chronic myeloid leukemia cell line, PMID 18160048